# HeLaS3
Organism: Homo sapiens
Source: UniProt tissue, tissue

Members (4):
1. CARD11, NDOR1, NEXN, TNFRSF10B